Regulator: FGF5
Type: protein
Organism: Homo sapiens
Identifier: P12034
Protein name: Fibroblast growth factor 5

Targets:
- FGF5 up-regulates FGFR1 by binding. PMID 8386828
- FGF5 up-regulates FGFR2 by binding. PMID 8386828